METTL16 (methyltransferase like 16)
Signalling relations curated in SPIKE. Organism: Homo sapiens.

- Upstream: ATM regulates (effect not stated) METTL16 by phosphorylation. Homolog of Mice gene Mett10d ID 67493 [Matsuoka 2007, PMID 17525332]
- Upstream: ATR regulates (effect not stated) METTL16 by phosphorylation. Stokes et al (Comb Lab) [Stokes 2007, PMID 18077418]